Curated chemical-gene interactions, Comparative Toxicogenomics Database
Organism: Rattus norvegicus

The compound metabolite results in decreased activity of protein:
- Ptgs1, Ptgs2 (PMID 9258749)

Compound: Nabumetone (MeSH D000077430)
